Regulated entity: FGF7
Type: protein
Organism: Homo sapiens
Identifier: P21781
Protein name: Fibroblast growth factor 7

Curated causal relations that act on it:
- IRX1 (Iroquois-class homeodomain protein IRX-1) represses the expression of FGF7 by transcriptional regulation (indirect).
  Evidence (PMID 20440264; Homo sapiens, SGC-7901 cell): We identified a number of target genes by global microarray analysis after IRX1 transfection combined with real-time PCR and chromatin immunoprecipitation assay.  Downregulation of BDKRB2, PHYHIPL, HIST2H2BE, FGF7, PTGER1, NPTX1, EGR1, COL9A3, CUGBP2, DKK3 and BPI was confirmed.